Relations of Homo sapiens VPS41 in Comparative Toxicogenomics Database, through Pathway Commons
This database curates links between chemicals and genes. Its gene-to-gene pairs are inferred by rule, often only because both genes are linked to the same chemical, so the cited papers may not show a direct effect.

VPS41 has its expression controlled by INS [PMID 28628672].
VPS41 has its state changed by AQP7 [PMID 11972053, 32406909]; AQP9 [PMID 11972053, 19341753, 32406909]; AS3MT [PMID 28537708, 32406909]; CTSL [PMID 23968587, 32406909]; GSTO1 [PMID 16930657, 32406909]; PNP [PMID 12928150, 19248796, 32406909]; SLCO1B1 [PMID 16479312, 32406909].
VPS41 is affected by 3-isobutyl-1-methyl-7H-xanthine [PMID 28628672]; Arsenic Trioxide [PMID 25555879]; CGP 52608 [PMID 28238834]; L-ascorbic acid [PMID 25555879]; acrolein [PMID 32699268]; all-trans-retinoic acid [PMID 33167477]; alpha-pinene [PMID 32699268]; aristolochic acid A [PMID 33212167]; arsenite(3-) [PMID 32406909]; atrazine [PMID 22378314]; benzo[a]pyrene [PMID 20064835]; bisphenol A [PMID 22576693, 25181051, 28628672, 29275510, 30816183, 31601247 and 2 more]; bisphenol F [PMID 28628672]; butan-1-ol [PMID 29432896]; copper(II) sulfate [PMID 19549813]; coumestrol [PMID 19167446]; crocidolite asbestos [PMID 29523930]; dexamethasone [PMID 28628672]; fulvestrant [PMID 31601247]; hydrogen peroxide [PMID 21179406]; indometacin [PMID 28628672]; methyl methanesulfonate [PMID 23649840]; methylparaben [PMID 31745603]; nickel atom [PMID 23195993]; ozone [PMID 32699268].
VPS41 is affected by valproic acid [PMID 23179753, 25064622, 25192806, 25979313, 29154799]; volatile organic compound [PMID 32699268].
VPS41 is in a complex with G3BP1; RORA.